Schematic model of SAPK-induced Foxo3a nuclear export in muscle cells
Regulation of the Intracellular Localization of Foxo3a by Stress-Activated Protein Kinase Signaling Pathways in Skeletal Muscle Cells  . Stephan Clavel, et al. Mol Cell Biol. 2010 Jan;30(2):470-480. PMC2798458, F9

Schematic model of SAPK-induced Foxo3a nuclear export in muscle cells. Foxo3a transcription factor is a direct substrate of the Akt protein kinase. In the absence of growth factors or nutrients, PI3K/Akt pathway activation decreases and Foxo3a localizes within the nucleus, where it stimulates Atrogin-1 expression, thereby inducing muscle atrophy. When cells are exposed to growth factors/nutrients, the PI3K/Akt cascade is activated and triggers the export of Foxo3a to the cytoplasm. When the PI3K/Akt pathway is inhibited, stimulation of SAPKs induces Foxo3a nuclear export via the CRM1 nuclear export protein and partly prevents muscle atrophy by decreasing Atrogin-1 promoter (Atrogin-1 prom) activity. Alternatively, activated IKK can directly phosphorylate Foxo3a and promote Akt-independent Foxo3a nuclear export. Data for dominant-negative forms of Akt (DN mutants), the constitutively active forms of MKK3 and MKK4 (CA MKK3 and CA MKK4), LY294002 (inhibitor of PI3K), SC-514 (inhibitor of IKK), SB203580 (inhibitor of p38), SP600125 (inhibitor of JNK), leptomycin B (inhibitor of CRM1 nuclear export protein), and Hanks balanced salt solution (HBSS) (nutrient deprivation condition) are shown.
